Operon: Phosphonate Utilization (SMP0002260, PW002328)

Organism: Escherichia coli
Category: Protein Pathway / Gene Regulatory; Cellular Response

Summary:
The phosphonate utilization operon is a polycistronic operon consist of the genes: phnC, phnD, phnE, phnF, phnG, phnH, phnI, phnJ, phnK, phnL, phnM, phnN,phnO and phnQ. This operon's transcription is activated by a PhoB-Phosphorylated DNA-binding transcriptional dual regulator binding on an unspecified binding site.

Proteins:
Phosphate regulon sensor protein phoR (phoR, P08400); DNA-directed RNA polymerase subunit beta (rpoB, P0A8V2); DNA-directed RNA polymerase subunit beta' (rpoC, P0A8T7); RNA polymerase, sigma 70 (sigma D) factor (rpoD, P00579); DNA-directed RNA polymerase subunit alpha (rpoA, P0A7Z4); Sensor protein creC (creC, P08401); Phosphate regulon transcriptional regulatory protein PhoB (phoB, P0AFJ5)

Steps:
1. RNA polymerase sigma 70 (rpoC, rpoB, rpoA, rpoD) => RNA polymerase sigma 70 (rpoC, rpoB, rpoA, rpoD) (the change is not specified)
2. RNA polymerase sigma 70 (rpoC, rpoB, rpoA, rpoD) => Promoter + RNA polymerase sigma 70 (rpoC, rpoB, rpoA, rpoD)
3. Phosphate regulon transcriptional regulatory protein PhoB (phoB) + Phosphate regulon sensor protein phoR (phoR) + CreC sensory histidine kinase - phosphorylated (creC) => Phosphate regulon transcriptional regulatory protein PhoB (phoB)

References:
PMID 14529615, PMID 7592415, PMID 1840580, PMID 23274360, PMID 1846145, PMID 8388873, PMID 2155195, PMID 1335942, PMID 6266829, PMID 8265357, PMID 9278503, PMID 6379605, PMID 2235479, PMID 323055, PMID 6287430, PMID 6278450